Organism: Mus musculus
Source: MouseCyc (gene list; steps from MetaCyc)

Steps:
1. ATP + L-methionine + H2O => S-adenosyl-L-methionine + phosphate + diphosphate (EC 2.5.1.6)
2. S-adenosyl-L-methionine + a demethylated methyl acceptor => S-adenosyl-L-homocysteine + a methylated methyl acceptor + H+ (EC 2.1.1)
3. S-adenosyl-L-homocysteine + H2O => L-homocysteine + adenosine (EC 3.3.1.1)

Genes (9): Mat2a, Mat1a, Mat2b, Ahcy, Ahcyl1, Ahcyl2, Dnmt3b, Dnmt1, Dnmt3a

This is the pathway methionine degradation I (to homocysteine)

Identifier: METHIONINE-DEG1-PWY
Pathway class: L-methionine Degradation
Part of: superpathway of L-methionine salvage and degradation; superpathway of L-cysteine biosynthesis (mammalian)
Expected taxonomic range: Archaea; Bacteria; Eukaryota
References: PMID 15539209, 3309559

Summary (from the reference record of this pathway):
In the degradation pathway shown here, L-methionine is first metabolized toS-adenosyl-L-methionine (SAM), a compound that mediates most biological methylations. In the second reaction, the S-methyl group is transferred to other acceptors in a transmethylation step. The product, S-adenosyl-L-homocysteine, is then hydrolyzed to L-homocysteine and adenosine.

L-homocysteine is a branch point. In rats and humans approximately half of the homocysteine formed is remethylated back to methionine via two salvage pathways, one involving methionine synthase (EC 2.1.1.13), and the other involving betaine-homocysteine S-methyltransferase (EC 2.1.1.5) (see methionine salvage from homocysteine).

The remainder of the homocysteine is degraded further. The first step is the condensation with serine to form L-cystathionine. cystathionine γ-lyase catalyzes cleavage of the C-γ-S bond of L-cystathionine, yielding L-cysteine, 2-oxobutanoate and ammonia in a transsulfuration reaction (see cysteine biosynthesis/homocysteine degradation) [PMID 3309559, 15539209].
